NLGN2 (Homo sapiens): relations recorded in Comparative Toxicogenomics Database
Gene-to-gene relations here were derived automatically, often by joining two papers through a shared chemical. They need not mean that one gene acts on the other.

NLGN2 has its expression controlled by PON1 [PMID 21673326]; TGFB1 [PMID 30165855].
NLGN2 has its state changed by ABCB1 [PMID 25728017, 28903495]; ALAD [PMID 16341691, 19515364, 20510440, 28903495, 30025905, 30081045]; ALDH2 [PMID 28212632, 28903495]; BACH1 [PMID 28903495, 36096218]; GCLM [PMID 25728017, 28903495]; GSTT1 [PMID 25728017, 28903495]; HECTD4 [PMID 28212632, 28903495]; MT2A [PMID 22005883, 28903495]; MYL2 [PMID 28212632, 28903495]; SLC11A2 [PMID 25483413, 28903495]; SLC4A7 [PMID 17687451, 28903495]; STIM1 [PMID 24953315, 28903495]; TRPC1 [PMID 24953315, 28903495]; VDR [PMID 19515364, 20692022, 23433214, 28903495].
NLGN2 is affected by 17beta-estradiol [PMID 30165855]; 4,4'-sulfonyldiphenol [PMID 31601247]; N(alpha)-methyl-L-tryptophan [PMID 31054353]; benzo[a]pyrene [PMID 27901495]; bisphenol A [PMID 25047013, 31601247]; dexamethasone [PMID 25047013]; entinostat [PMID 27188386]; fulvestrant [PMID 31601247]; kojic acid [PMID 16595896]; lead(0) [PMID 28903495]; valproic acid [PMID 23527032].